MNXR198425: reaction in the MetaNetX namespace

Reaction: 6C-glucosyl-2-hydroxynaringenin (MNXM1364793) = H(+) (MNXM1) + 6-C-glucosyl-2-hydroxynaringenin (MNXM818472)
Mass and charge balanced.
Compounds:
- 6C-glucosyl-2-hydroxynaringenin (MNXM1364793; chebi:136786), C21H22O11, charge 0, SMILES O=C(CC(=O)C1=C(O)C=C(O)C([C@@H]2O[C@H](CO)[C@@H](O)[C@H](O)[C@H]2O)=C1O)C1=CC=C(O)C=C1
- H(+) (MNXM1; mnx:PROTON), H, charge 1, SMILES [H+]
- 6-C-glucosyl-2-hydroxynaringenin (MNXM818472; metacycM:CPD-20015), C21H21O11, charge -1, SMILES O=C1CC(O)(C2=CC=C(O)C=C2)OC2=C1C(O)=C([C@@H]1O[C@H](CO)[C@@H](O)[C@H](O)[C@H]1O)C([O-])=C2

The same reaction in each source database:
- MetaCyc RXN-18753: 3-C-glucosyl-2,4,4',6-tetrahydroxydibenzoylmethane <=> 6-C-glucosyl-2-hydroxynaringenin
